Enrichment analysis showing that the protein processing in the endoplasmic reticulum pathway is greatly deregulated in transfected cells
Evidence for Activation of the Unfolded Protein Response in Collagen IV Nephropathies. Myrtani Pieri, et al. J Am Soc Nephrol. 2014 Feb;25(2):260-275. PMC3904556, F4

(A) Enrichment analysis showing that the protein processing in the endoplasmic reticulum pathway is greatly deregulated in transfected cells. The KEGG pathway depicts the molecules that take part in the protein processing in the ER. The highlighted molecules were significantly deregulated in the cells transfected with the mutant COL4A3-G1334E or the COL4A3-WT chain versus those transfected with an empty vector. Significantly upregulated genes in the pathway are shown in red, whereas significantly downregulated genes are green (see also Supplemental Table 3). (B) Unsupervised hierarchical cluster based on 118 genes involved directly in the protein processing in the endoplasmic reticulum recognizes two main gene clusters. Color saturation is directly proportional to the measured expression ratio magnitude. Euclidian distance was used as the metric. Rows represent individual probe sets. Columns represent the three experimental conditions: empty vector (V), WT, or G1334E. Red bars indicate high expression, and green bars indicate low expression.

Automatic matches of the figure's words to Mus musculus gene names (unchecked): oe, ap, te, Svip, Rel, Bel
